Tartrazine (part 2 of 2)
Rattus norvegicus, Comparative Toxicogenomics Database, MeSH D013645

- Tartrazine results in increased leukocyte proliferation, in Granulocytes (PMID 29981020)
- [brilliant blue co-treated with Indigo Carmine co-treated with Amaranth Dye co-treated with Erythrosine co-treated with Tartrazine co-treated with 6-hydroxy-5-((p- sulfophenyl)azo)-2-naphthalenesulfonic acid disodium salt] results in decreased L-glutamate import, in Brain (PMID 39341)
- Curcumin inhibits the reaction [[Tartrazine results in increased lipid oxidation] which results in increased abundance of Malondialdehyde], in Liver (PMID 28239801)
- [Tartrazine co-treated with metanil yellow co-treated with 6-hydroxy-5-((p- sulfophenyl)azo)-2-naphthalenesulfonic acid disodium salt] results in increased lipid oxidation, in Liver (PMID 26862277)
- [[Tartrazine co-treated with metanil yellow co-treated with 6-hydroxy-5-((p- sulfophenyl)azo)-2-naphthalenesulfonic acid disodium salt] results in increased lipid oxidation] which results in increased abundance of Malondialdehyde, in Liver (PMID 26862277)
- Tartrazine results in increased lipid oxidation, in Liver (PMID 28239801)
- [Tartrazine results in increased lipid oxidation] which results in increased abundance of Malondialdehyde, in Liver (PMID 28239801)
- [Erythrosine co-treated with ponceau 4R co-treated with Allura Red AC Dye co-treated with 6-hydroxy-5-((p- sulfophenyl)azo)-2-naphthalenesulfonic acid disodium salt co-treated with Tartrazine co-treated with Amaranth Dye co-treated with brilliant blue co-treated with azo rubin S co-treated with Indigo Carmine] affects locomotion involved in locomotory behavior (PMID 22323474)
- [Food Coloring Agents results in increased abundance of [brilliant blue co-treated with Indigo Carmine co-treated with Fast Green FCF co-treated with Erythrosine co-treated with Allura Red AC Dye co-treated with Tartrazine co-treated with 6-hydroxy-5-((p- sulfophenyl)azo)-2-naphthalenesulfonic acid disodium salt co-treated with orange B]] which results in increased locomotory behavior (PMID 7464455)
- [Food Coloring Agents results in increased abundance of [brilliant blue co-treated with Indigo Carmine co-treated with Fast Green FCF co-treated with Erythrosine co-treated with Tartrazine co-treated with 6-hydroxy-5-((p- sulfophenyl)azo)-2-naphthalenesulfonic acid disodium salt co-treated with orange B]] which results in decreased locomotory behavior (PMID 551301)
- [Allura Red AC Dye co-treated with Tartrazine co-treated with 6-hydroxy-5-((p- sulfophenyl)azo)-2-naphthalenesulfonic acid disodium salt co-treated with brilliant blue] affects locomotory exploration behavior (PMID 24937660)
- Tartrazine results in increased lymphocyte migration, in Gastric Mucosa (PMID 17505761)
- Tartrazine results in decreased lysozyme activity, in Macrophages (PMID 30096597)
- [[9,10-Dimethyl-1,2-benzanthracene co-treated with Tartrazine] results in increased membrane lipid catabolic process] which results in increased abundance of Malondialdehyde, in Mammary Glands, Animal (PMID 34972512)
- Cod Liver Oil inhibits the reaction [[Tartrazine affects membrane lipid catabolic process] which results in increased abundance of Malondialdehyde], in Brain (PMID 26190785)
- royal jelly inhibits the reaction [[Tartrazine affects membrane lipid catabolic process] which results in increased abundance of Malondialdehyde], in Brain (PMID 26190785)
- [Tartrazine affects membrane lipid catabolic process] which results in increased abundance of Malondialdehyde, in Brain (PMID 26190785)
- [Tartrazine results in increased membrane lipid catabolic process] which results in increased abundance of Thiobarbituric Acid Reactive Substances, in Cerebellum (PMID 29427609)
- [Tartrazine results in increased membrane lipid catabolic process] which results in increased abundance of Thiobarbituric Acid Reactive Substances, in Frontal Lobe (PMID 29427609)
- [Tartrazine results in increased membrane lipid catabolic process] which results in increased abundance of Thiobarbituric Acid Reactive Substances, in Hippocampus (PMID 29427609)
- [Tartrazine results in increased membrane lipid catabolic process] which results in increased abundance of Thiobarbituric Acid Reactive Substances, in Corpus Striatum (PMID 29427609)
- alpha-Tocopherol inhibits the reaction [Tartrazine results in decreased memory] (PMID 28126192)
- [Erythrosine co-treated with Tartrazine] results in decreased memory (PMID 33748463)
- Tartrazine results in decreased memory (PMID 28126192)
- [Tartrazine co-treated with metanil yellow co-treated with 6-hydroxy-5-((p- sulfophenyl)azo)-2-naphthalenesulfonic acid disodium salt] results in increased necrotic cell death, in Liver (PMID 26862277)
- Tartrazine results in increased necrotic cell death, in Spleen (PMID 30096597)
- Tartrazine results in increased necrotic cell death, in Liver (PMID 29981020)
- Tartrazine results in increased necrotic cell death, in Kidney (PMID 29981020)
- [brilliant blue co-treated with Indigo Carmine co-treated with Fast Green FCF co-treated with Erythrosine co-treated with Allura Red AC Dye co-treated with Tartrazine co-treated with 6-hydroxy-5-((p- sulfophenyl)azo)-2-naphthalenesulfonic acid disodium salt] results in increased negative regulation of appetite, in Brain, Body Regions (PMID 6146662)
- Tartrazine results in increased negative regulation of bone development, in Forelimb, Bones of Upper Extremity, Hindlimb (PMID 39866447)
- crocin inhibits the reaction [Tartrazine results in increased negative regulation of catalase activity], in Kidney (PMID 29217164)
- nanocurcumin inhibits the reaction [[Tartrazine results in increased negative regulation of catalase activity] which results in decreased expression of and results in decreased activity of CAT protein], in Liver, Kidney (PMID 33316931)
- Tartrazine results in increased negative regulation of catalase activity, in Kidney (PMID 29217164)
- [Tartrazine results in increased negative regulation of catalase activity] which results in decreased activity of CAT protein, in Liver, Kidney (PMID 20678534)
- [Tartrazine results in increased negative regulation of catalase activity] which results in decreased expression of and results in decreased activity of CAT protein, in Liver, Kidney (PMID 33316931)
- Tartrazine results in increased negative regulation of feeding behavior (PMID 39619924)
- crocin inhibits the reaction [Tartrazine results in increased negative regulation of glutathione biosynthetic process], in Liver (PMID 30657462)
- crocin inhibits the reaction [Tartrazine results in increased negative regulation of glutathione biosynthetic process], in Pancreas (PMID 32870427)
- Tartrazine results in increased negative regulation of glutathione biosynthetic process, in Kidney, Liver (PMID 30847814)
- Tartrazine results in increased negative regulation of glutathione biosynthetic process, in Liver (PMID 30657462)
- Tartrazine results in increased negative regulation of glutathione biosynthetic process, in Pancreas (PMID 32870427)
- Tartrazine results in increased negative regulation of glutathione biosynthetic process, in Blood, Serum (PMID 38408527)
- nanocurcumin inhibits the reaction [[Tartrazine results in increased negative regulation of glutathione peroxidase activity] which results in decreased expression of and results in decreased activity of GPX1 protein], in Liver, Kidney (PMID 33316931)
- Tartrazine results in increased negative regulation of glutathione peroxidase activity, in Blood, Serum (PMID 38408527)
- [Tartrazine results in increased negative regulation of glutathione peroxidase activity] which results in decreased expression of and results in decreased activity of GPX1 protein, in Liver, Kidney (PMID 33316931)
- Tartrazine results in increased negative regulation of growth (PMID 859044)
- [brilliant blue co-treated with Indigo Carmine co-treated with Fast Green FCF co-treated with Erythrosine co-treated with Allura Red AC Dye co-treated with Tartrazine co-treated with 6-hydroxy-5-((p- sulfophenyl)azo)-2-naphthalenesulfonic acid disodium salt] results in increased negative regulation of locomotion, in Brain, Body Regions (PMID 6146662)
- crocin inhibits the reaction [Tartrazine results in increased negative regulation of low-density lipoprotein particle clearance], in Pancreas (PMID 32870427)
- Nigella sativa oil inhibits the reaction [Tartrazine results in increased negative regulation of low-density lipoprotein particle clearance], in Blood, Serum (PMID 29854586)
- Tartrazine results in increased negative regulation of low-density lipoprotein particle clearance, in Blood, Serum (PMID 29854586)
- Tartrazine results in increased negative regulation of low-density lipoprotein particle clearance, in Pancreas (PMID 32870427)
- [brilliant blue co-treated with Indigo Carmine co-treated with Amaranth Dye co-treated with Erythrosine co-treated with Tartrazine co-treated with 6-hydroxy-5-((p- sulfophenyl)azo)-2-naphthalenesulfonic acid disodium salt] results in increased negative regulation of norepinephrine uptake, in Brain (PMID 39341)
- [brilliant blue co-treated with Indigo Carmine co-treated with Amaranth Dye co-treated with Erythrosine co-treated with Tartrazine co-treated with 6-hydroxy-5-((p- sulfophenyl)azo)-2-naphthalenesulfonic acid disodium salt] results in increased negative regulation of serotonin uptake, in Brain (PMID 39341)
- [9,10-Dimethyl-1,2-benzanthracene co-treated with Tartrazine] results in increased negative regulation of superoxide dismutase activity, in Mammary Glands, Animal (PMID 34972512)
- Cod Liver Oil inhibits the reaction [Tartrazine results in increased negative regulation of superoxide dismutase activity], in Brain (PMID 26190785)
- crocin inhibits the reaction [Tartrazine results in increased negative regulation of superoxide dismutase activity], in Kidney (PMID 29217164)
- nanocurcumin inhibits the reaction [Tartrazine results in increased negative regulation of superoxide dismutase activity], in Liver, Kidney (PMID 33316931)
- royal jelly inhibits the reaction [Tartrazine results in increased negative regulation of superoxide dismutase activity], in Brain (PMID 26190785)
- Tartrazine results in increased negative regulation of superoxide dismutase activity, in Liver, Kidney (PMID 20678534, 33316931)
- Tartrazine results in increased negative regulation of superoxide dismutase activity, in Kidney (PMID 29217164)
- Tartrazine results in increased negative regulation of superoxide dismutase activity, in Cerebellum (PMID 29427609)
- Tartrazine results in increased negative regulation of superoxide dismutase activity, in Frontal Lobe (PMID 29427609)
- Tartrazine results in increased negative regulation of superoxide dismutase activity, in Corpus Striatum (PMID 29427609)
- Tartrazine results in increased negative regulation of superoxide dismutase activity, in Brain (PMID 26190785)
- crocin inhibits the reaction [Tartrazine results in increased negative regulation of very-low-density lipoprotein particle clearance], in Pancreas (PMID 32870427)
- Nigella sativa oil inhibits the reaction [Tartrazine results in increased negative regulation of very-low-density lipoprotein particle clearance], in Blood, Serum (PMID 29854586)
- Tartrazine results in increased negative regulation of very-low-density lipoprotein particle clearance, in Blood, Serum (PMID 29854586)
- Tartrazine results in increased negative regulation of very-low-density lipoprotein particle clearance, in Pancreas (PMID 32870427)
- Tartrazine affects neuromuscular process, in Brain, Central Nervous System (PMID 864790)
- alpha-Tocopherol inhibits the reaction [Tartrazine results in decreased neuron projection development], in Prefrontal Cortex, Dendrites (PMID 28126192)
- Tartrazine results in decreased neuron projection development, in Prefrontal Cortex, Dendrites (PMID 28126192)
- Tartrazine affects nitric oxide metabolic process, in Macrophages (PMID 30096597)
- Tartrazine affects nitric oxide metabolic process, in Serum (PMID 30096597)
- [Tartrazine affects nitric oxide metabolic process] which results in decreased abundance of Nitric Oxide, in Macrophages (PMID 30096597)
- [Tartrazine affects nitric oxide metabolic process] which results in increased abundance of Nitric Oxide, in Serum (PMID 30096597)
- Tartrazine results in decreased phagocytosis, in Macrophages (PMID 30096597)
- Cod Liver Oil inhibits the reaction [Tartrazine results in increased positive regulation of apoptotic process], in Cerebral Cortex (PMID 26190785)
- royal jelly inhibits the reaction [Tartrazine results in increased positive regulation of apoptotic process], in Cerebral Cortex (PMID 26190785)
- Tartrazine results in increased positive regulation of apoptotic process, in Brain (PMID 22417523)
- Tartrazine results in increased positive regulation of apoptotic process, in Cerebral Cortex (PMID 26190785)
- Tartrazine results in increased positive regulation of behavioral fear response, in Brain (PMID 22417523)
- crocin inhibits the reaction [Tartrazine results in increased positive regulation of catalase activity], in Liver (PMID 30657462)
- Tartrazine results in increased positive regulation of catalase activity, in Liver (PMID 30657462)
- Tartrazine results in increased positive regulation of cell population proliferation, in Liver, Kupffer Cells (PMID 30847814)
- crocin inhibits the reaction [Tartrazine results in increased positive regulation of cholesterol biosynthetic process], in Pancreas (PMID 32870427)
- Nigella sativa oil inhibits the reaction [Tartrazine results in increased positive regulation of cholesterol biosynthetic process], in Blood, Serum (PMID 29854586)
- Tartrazine results in increased positive regulation of cholesterol biosynthetic process, in Blood, Serum (PMID 29854586)
- Tartrazine results in increased positive regulation of cholesterol biosynthetic process, in Pancreas (PMID 32870427)
- Tartrazine results in increased positive regulation of estrogen secretion, in Blood, Serum (PMID 36012044)
- Tartrazine results in increased positive regulation of glutathione peroxidase activity, in Corpus Striatum (PMID 29427609)
- Tartrazine affects positive regulation of hemoglobin biosynthetic process, in Blood (PMID 864790)
- crocin inhibits the reaction [Tartrazine results in increased positive regulation of high-density lipoprotein particle clearance], in Pancreas (PMID 32870427)
- Nigella sativa oil inhibits the reaction [Tartrazine results in increased positive regulation of high-density lipoprotein particle clearance], in Blood, Serum (PMID 29854586)
- Tartrazine results in increased positive regulation of high-density lipoprotein particle clearance, in Blood, Serum (PMID 29854586)
- Tartrazine results in increased positive regulation of high-density lipoprotein particle clearance, in Pancreas (PMID 32870427)
- crocin inhibits the reaction [Tartrazine results in increased positive regulation of inflammatory response], in Kidney Glomerulus, Kidney Tubules (PMID 29217164)
- Nigella sativa oil inhibits the reaction [Tartrazine results in decreased positive regulation of inflammatory response], in Liver (PMID 29854586)
- Tartrazine results in decreased positive regulation of inflammatory response, in Liver (PMID 29854586)
- Tartrazine results in increased positive regulation of inflammatory response, in Liver (PMID 30847814)
- Tartrazine results in increased positive regulation of inflammatory response, in Kidney Glomerulus, Kidney Tubules (PMID 29217164)
- crocin inhibits the reaction [Tartrazine results in increased positive regulation of lipid catabolic process], in Liver (PMID 30657462)
- crocin inhibits the reaction [Tartrazine results in increased positive regulation of lipid catabolic process], in Pancreas (PMID 32870427)
- Nigella sativa oil inhibits the reaction [Tartrazine results in increased positive regulation of lipid catabolic process], in Blood, Serum, Liver, Kidney (PMID 29854586)
- Tartrazine results in increased positive regulation of lipid catabolic process, in Kidney, Liver (PMID 30847814)
- Tartrazine results in increased positive regulation of lipid catabolic process, in Liver (PMID 30657462)
- Tartrazine results in increased positive regulation of lipid catabolic process, in Blood, Serum, Liver, Kidney (PMID 29854586)
- Tartrazine results in increased positive regulation of lipid catabolic process, in Brain (PMID 22417523)
- Tartrazine results in increased positive regulation of lipid catabolic process, in Pancreas (PMID 32870427)
- Tartrazine results in increased positive regulation of lipid catabolic process, in Blood, Serum (PMID 28243541, 38408527)
- thymoquinone inhibits the reaction [Tartrazine results in increased positive regulation of lipid catabolic process], in Blood, Serum (PMID 38408527)
- Tartrazine results in increased positive regulation of luteinizing hormone secretion, in Blood, Serum (PMID 36012044)
- Tartrazine results in increased positive regulation of monocyte extravasation, in Liver (PMID 30847814)
- Tartrazine results in increased positive regulation of necrotic cell death, in Liver, Hepatocytes (PMID 30847814)
- Tartrazine results in increased positive regulation of nitric oxide biosynthetic process, in Blood, Serum (PMID 28243541)
- crocin inhibits the reaction [Tartrazine results in increased positive regulation of superoxide dismutase activity], in Liver (PMID 30657462)
- Tartrazine results in increased positive regulation of superoxide dismutase activity, in Liver (PMID 30657462)
- Tartrazine results in increased positive regulation of superoxide dismutase activity, in Blood, Serum (PMID 38408527)
- thymoquinone inhibits the reaction [Tartrazine results in increased positive regulation of superoxide dismutase activity], in Blood, Serum (PMID 38408527)
- Nigella sativa oil inhibits the reaction [Tartrazine results in increased positive regulation of triglyceride biosynthetic process], in Blood, Serum (PMID 29854586)
- Tartrazine results in increased positive regulation of triglyceride biosynthetic process, in Blood, Serum (PMID 29854586)
- Tartrazine results in increased positive regulation of triglyceride biosynthetic process, in Pancreas (PMID 32870427)
- Nigella sativa oil inhibits the reaction [Tartrazine results in decreased renal tubule development], in Kidney, Kidney Tubules (PMID 29854586)
- Tartrazine results in decreased renal tubule development, in Kidney, Kidney Tubules (PMID 29854586)
- Tartrazine affects response to environmental enrichment (PMID 28126192)
- [[Erythrosine co-treated with Tartrazine] affects response to oxidative stress] which results in decreased abundance of Glutathione, in Hippocampus (PMID 33748463)
- [[Erythrosine co-treated with Tartrazine] affects response to oxidative stress] which results in decreased abundance of Glutathione, in Prefrontal Cortex (PMID 33748463)
- [[Erythrosine co-treated with Tartrazine] affects response to oxidative stress] which results in increased abundance of Malondialdehyde, in Prefrontal Cortex (PMID 33748463)
- [[Erythrosine co-treated with Tartrazine] affects response to oxidative stress] which results in increased abundance of Malondialdehyde, in Hippocampus (PMID 33748463)
- nanocurcumin inhibits the reaction [[Tartrazine results in increased response to oxidative stress] which results in decreased abundance of Glutathione], in Blood (PMID 33316931)
- nanocurcumin inhibits the reaction [[Tartrazine results in increased response to oxidative stress] which results in increased abundance of Lipid Peroxides], in Blood (PMID 33316931)
- nanocurcumin inhibits the reaction [[Tartrazine results in increased response to oxidative stress] which results in increased abundance of Malondialdehyde], in Blood (PMID 33316931)
- [Tartrazine affects response to oxidative stress] which results in decreased abundance of Ascorbic Acid, in Brain (PMID 31032366)
- [Tartrazine results in increased response to oxidative stress] which affects the abundance of Malondialdehyde, in Liver, Kidney (PMID 20678534)
- [Tartrazine results in increased response to oxidative stress] which results in decreased abundance of Glutathione, in Blood (PMID 33316931)
- [Tartrazine results in increased response to oxidative stress] which results in increased abundance of Lipid Peroxides, in Blood (PMID 33316931)
- [Tartrazine results in increased response to oxidative stress] which results in increased abundance of Malondialdehyde, in Blood (PMID 33316931)
- [Tartrazine affects serotonin metabolic process] which results in decreased abundance of Serotonin, in Brain (PMID 26190785)
- Nigella sativa oil inhibits the reaction [Tartrazine results in decreased spermatogenesis], in Testis, Spermatozoa (PMID 29854586)
- [Tartrazine co-treated with Erythrosine] affects spermatogenesis, in Seminiferous Tubules, Spermatozoa (PMID 33565293)
- Tartrazine results in decreased spermatogenesis, in Testis, Spermatozoa (PMID 29854586)
- Curcumin inhibits the reaction [Tartrazine results in decreased superoxide dismutase activity] (PMID 28239801)
- [Tartrazine co-treated with metanil yellow co-treated with 6-hydroxy-5-((p- sulfophenyl)azo)-2-naphthalenesulfonic acid disodium salt] results in decreased superoxide dismutase activity, in Liver (PMID 26862277)
- [Tartrazine co-treated with vanillin] results in decreased superoxide dismutase activity, in Blood (PMID 22317828)
- [Tartrazine co-treated with vanillin] results in decreased superoxide dismutase activity, in Liver (PMID 22317828)
- Tartrazine results in decreased superoxide dismutase activity (PMID 28239801)
- Tartrazine results in decreased superoxide dismutase activity, in Blood (PMID 22317828)
- Tartrazine results in decreased superoxide dismutase activity, in Liver (PMID 22317828)
- [brilliant blue co-treated with Indigo Carmine co-treated with Amaranth Dye co-treated with Erythrosine co-treated with Tartrazine co-treated with 6-hydroxy-5-((p- sulfophenyl)azo)-2-naphthalenesulfonic acid disodium salt] results in decreased taurine transport, in Brain (PMID 39341)
- [[Tartrazine analog co-treated with Erythrosine] affects testosterone biosynthetic process] which results in increased abundance of Testosterone, in Serum (PMID 33565293)
- [Tartrazine co-treated with Erythrosine] affects testosterone biosynthetic process, in Serum (PMID 33565293)
- Curcumin inhibits the reaction [[Tartrazine affects triglyceride metabolic process] which results in increased abundance of Triglycerides], in Serum (PMID 28239801)
- Tartrazine affects triglyceride metabolic process, in Serum (PMID 28239801)
- [Tartrazine affects triglyceride metabolic process] which results in increased abundance of Triglycerides, in Serum (PMID 28239801)
- Curcumin inhibits the reaction [[Tartrazine affects urate metabolic process] which results in increased abundance of Uric Acid], in Serum (PMID 28239801)
- Tartrazine affects urate metabolic process, in Serum (PMID 28239801)
- [Tartrazine affects urate metabolic process] which results in increased abundance of Uric Acid, in Serum (PMID 28239801)
- Curcumin inhibits the reaction [[Tartrazine affects urea metabolic process] which results in increased abundance of Urea], in Serum (PMID 28239801)
- Tartrazine affects urea metabolic process, in Serum (PMID 22317828, 28239801)
- [Tartrazine affects urea metabolic process] which results in increased abundance of Urea, in Serum (PMID 22317828, 28239801)
- [Tartrazine co-treated with Erythrosine] affects urea metabolic process, in Serum (PMID 32981412)
- [[Tartrazine co-treated with Erythrosine] affects urea metabolic process] which affects the abundance of Urea, in Serum (PMID 32981412)
- [Tartrazine co-treated with vanillin] affects urea metabolic process, in Serum (PMID 22317828)
- [[Tartrazine co-treated with vanillin] affects urea metabolic process] which results in increased abundance of Urea, in Serum (PMID 22317828)
